Drug: Mefruside (JP18/USAN/INN)
KEGG drug D01877
Also called: Baycaron (TN)

Properties:
* Formula: C13H19ClN2O5S2
* Exact mass: 382.0424
* Mol weight: 382.89

Efficacy:
* Antihypertensive, Diuretic, Na+-Cl- symport inhibitor

Targets:
* SLC12A3 (TSC)

Class:
* Cardiovascular agent
* DG03231  Antihypertensive
* DG02992  Thiazide related diuretic
* DG01690  Sulfonamide diuretic
* DG02992  Thiazide related diuretic

Classification:
* Anatomical Therapeutic Chemical (ATC) classification > C CARDIOVASCULAR SYSTEM > C03 DIURETICS > C03B LOW-CEILING DIURETICS, EXCL. THIAZIDES > C03BA Sulfonamides, plain > C03BA05 Mefruside
* Therapeutic category of drugs in Japan > 2  Agents affecting individual organs > 21  Cardiovascular agents > 213  Diuretics > 2135  Chlorbenzene sulfonamides
* Drug groups > Cardiovascular agent > DG03231  Antihypertensive > DG02992  Thiazide related diuretic
* Drug groups > Cardiovascular agent > DG01690  Sulfonamide diuretic > DG02992  Thiazide related diuretic
* Drug classes > Cardiovascular agent > DG02992  Thiazide related diuretic
* Drug classes > Cardiovascular agent > DG03231  Antihypertensive
* Target-based classification of drugs > Transporters > Solute carrier family > SLC12 > SLC12A3 (TSC)
* Drugs listed in the Japanese Pharmacopoeia > Chemicals

Comment:
* Chlorbenzene sulfonamide derivative
* Therapeutic category: 2135
* ATC code: C03BA05
* Product: D01877<JP>

Cross-references:
* CAS: 7195-27-9
* PubChem: 7848939
* ChEBI: 31809
* LigandBox: D01877
* NIKKAJI: J4.529B
